ADP-L-glycero-beta-D-manno-heptose biosynthesis in Azorhizobium caulinodans (strain ATCC 43989 / DSM 5975 / JCM 20966 / LMG 6465 / NBRC 14845 / NCIMB 13405 / ORS 571)

Class: Nucleotide-sugar biosynthesis

Sub-pathway: ADP-L-glycero-beta-D-manno-heptose from D-glycero-beta-D-manno-heptose 7-phosphate
Step 1 of 4: Bifunctional protein HldE, gene hldE (AZC_2254), UniProt A8I5B0, EC 2.7.1.167, 2.7.7.70
  D-glycero-beta-D-manno-heptose 7-phosphate + ATP = D-glycero-beta-D-manno-heptose 1,7-bisphosphate + ADP + H(+) [RHEA:27473]
  D-glycero-beta-D-manno-heptose 1-phosphate + ATP + H(+) = ADP-D-glycero-beta-D-manno-heptose + diphosphate [RHEA:27465]
  Evidence for the pathway: by sequence model
Step 3 of 4: Bifunctional protein HldE, gene hldE (AZC_2254), UniProt A8I5B0, EC 2.7.1.167, 2.7.7.70
  D-glycero-beta-D-manno-heptose 7-phosphate + ATP = D-glycero-beta-D-manno-heptose 1,7-bisphosphate + ADP + H(+) [RHEA:27473]
  D-glycero-beta-D-manno-heptose 1-phosphate + ATP + H(+) = ADP-D-glycero-beta-D-manno-heptose + diphosphate [RHEA:27465]
  Evidence for the pathway: by sequence model
